Possible Homo sapiens genes, matched automatically to the figure's text: MAT2A, MAT2B, BHMT, MTR, AHCY, CBS, CTH, GSS, GCLC, GCLM

Caption: Connections between the SAM cycle, transsulfuration pathway, and glutathione production. MTR, 5-methyltetrahydrofolate homocysteine methyltransferase; CBS, cystathionine β-synthase; CTH, cystathionase; GCLC/M, glutamate-cysteine ligase catalytic/modulatory subunit; GSS, glutathione synthetase; CH3THF, methyltetrahydrofolate.
Paper: Interplay between Cellular Methyl Metabolism and Adaptive Efflux during  Oncogenic Transformation from Chronic Arsenic Exposure in Human  Cells. Jean-François Coppin, et al. J Biol Chem. 2008 Jul 11;283(28):19342-19350. PMC2443667, F1
Pathway figure: Connections between the SAM cycle, transsulfuration pathway, and  glutathione production
